A KEGG ortholog group

Reactions catalysed:
- 7,9,12-Decaketide intermediate 2 <=> 7,9,12-Decaketide intermediate 3 + 2 H2O (R09266)
- 7,9,12-Decaketide intermediate 5 <=> 7,9,12-Decaketide intermediate 6 + 2 H2O (R09267)

Pathways:
- Biosynthesis of type II polyketide backbone (map01056)
- Metabolic pathways (map01100)
- Biosynthesis of secondary metabolites (map01110)

Modules:
- Type II polyketide backbone biosynthesis, acyl-CoA + malonyl-CoA => polyketide (M00778)

Functional classification:
- KEGG Orthology (KO) > Brite Hierarchies > Protein families: metabolism > Polyketide biosynthesis proteins
- Polyketide biosynthesis proteins > Polyketide synthase (PKS) > Type II PKS > C7-C14 cyclized polyketide type > Decaketide PKS

Name of this ortholog: bifunctional aromatase (cyclase/dehydratase)
KEGG ortholog K15884
Symbol: snoaE, aknE1
EC: 4.2.1.-

References:
- Ylihonko K et al. A gene cluster involved in nogalamycin biosynthesis from Streptomyces nogalater: sequence analysis and complementation of early-block mutations in the anthracycline pathway. Mol Gen Genet 251:113-20 (1996) PMID:8668120
- Raty K et al. Cloning and characterization of Streptomyces galilaeus aclacinomycins polyketide synthase (PKS) cluster. Gene 293:115-22 (2002) doi:10.1016/S0378-1119(02)00699-6
